# Mitogen-activated protein kinases
Organism: Homo sapiens
Source: HGNC, mainclass

Members (13):
1. MAPK1, MAPK10, MAPK11, MAPK12, MAPK13, MAPK14, MAPK15, MAPK3, MAPK4, MAPK6, MAPK7, MAPK8, MAPK9